Automatic matches of the figure's words to Homo sapiens gene names (unchecked): VTN, FN1, LTA, SYK, RHO, MARCKS, CLEC7A

Caption: Dex represses expression of phagosome formation-associated genes. The figure shows the canonical pathway of phagosome formation according to the IPA database. Downregulated genes by Dex are highlighted in green and those upregulated in red.
Paper: Glucocorticoids Impair Phagocytosis and Inflammatory Response Against Crohn’s Disease-Associated Adherent-Invasive Escherichia coli. Mauricio Javier Olivares-Morales, et al. Front Immunol. 2018;9:1026. PMC5964128, Figure 3
Pathway figure: Dex represses expression of phagosome formation-associated genes
